enabled by TSC1, AVO2 Scer
GO-CAM causal activity model. Organism: Saccharomyces cerevisiae S288C.
Gene products: AVO2, CPX-1717, TSC11

Activities:
1. protein-membrane adaptor activity, enabled by TSC11 [mutant phenotype: PMID 30969890]
   input: CPX-1717 [PMID 30969890]
   occurs in: plasma membrane [PMID 30969890]
   part of: protein localization to plasma membrane (input CPX-1717) [PMID 30969890]
Other statements:
- AVO2 (located in plasma membrane) [direct assay: PMID 30969890]